MNXR200252: reaction in the MetaNetX namespace

Reaction: a [CorI non-ribosomal peptide synthase/polyketide synthase hybrid protein] + [CorJ polyketide synthase] intermediate I = [CorI NRPS/PKS] intermediate III + a holo [CorJ polyketide synthase]
Mass and charge balanced.
Compounds:
- a [CorI non-ribosomal peptide synthase/polyketide synthase hybrid protein] (MNXM1562801; metacycM:CorI-NRPS-PKS), C14H25N3O8PS*2, charge -1, SMILES [*]N[C@@H](COP(=O)([O-])OCC(C)(C)[C@@H](O)C(=O)NCCC(=O)NCCS)C([*])=O
- [CorJ polyketide synthase] intermediate I (MNXM1562804; metacycM:CorJ-Intermediate-I), C20H32N4O11PS*2, charge -1, SMILES [*]N[C@@H](COP(=O)([O-])OCC(C)(C)[C@@H](O)C(=O)NCCC(=O)NCCSC(=O)C/C=C/NC(=O)OC)C([*])=O
- [CorI NRPS/PKS] intermediate III (MNXM1562802; metacycM:CorI-final-product), C20H32N4O11PS*2, charge -1, SMILES [*]N[C@@H](COP(=O)([O-])OCC(C)(C)[C@@H](O)C(=O)NCCC(=O)NCCSC(=O)/C=C/CNC(=O)OC)C([*])=O
- a holo [CorJ polyketide synthase] (MNXM1562803; metacycM:CorJ), C14H25N3O8PS*2, charge -1, SMILES [*]N[C@@H](COP(=O)([O-])OCC(C)(C)[C@@H](O)C(=O)NCCC(=O)NCCS)C([*])=O

The same reaction in each source database:
- MetaCyc RXN-23746: [CorI NRPS/PKS] intermediate III + a holo [CorJ polyketide synthase] => [CorJ polyketide synthase] intermediate I + a [CorI non-ribosomal peptide synthase/polyketide synthase hybrid protein]
